Text mining of the figure suggests these Homo sapiens genes: AVP, OSR1, WNK4, WNK1, KLHL3, CUL3, SGK1, CORT, INS

Caption: Physiological stimuli that modulate NCC activity. The key signaling pathways involved in NCC regulation by various hormones are illustrated. Arginine vasopressin (AVP, blue) binds to the V2 receptor (V2R) on the basolateral membrane, activating adenylate cyclase 6 (AC6), which increases cyclic AMP (cAMP) levels. Elevated cAMP stimulates protein kinase A (PKA), leading to: (a) stimulation of WNK-SPAK/OSR1-NCC cascade through WNK kinase phosphorylation; (b) inhibition of protein phosphatase 1 (PP1) by phosphorylating its inhibitor, I-1, maintaining the phosphorylated state of the NCC; (c) phosphorylation and inactivation of Kelch-like protein 3 (KLHL3), diminishing WNK ubiquitination and consequent degradation. Aldosterone (ALDO, orange) enhances the NCC in both a mineralocorticoid receptor (MR)-dependent and MR-independent manner. Binding to MR, it could stimulate serum- and glucocorticoid-regulated kinase 1 (SGK1), which activates WNKs and simultaneously inhibits NEDD4-2-mediated ubiquitination. On the other hand, aldosterone stimulates ENaC-mediated potassium secretion, eventually inducing hypokalemia. Low extracellular K+ levels are sensed by DCT cells through Kir4.1/Kir5.1 K+ channels, which, once active, lead to a drop in K+ intracellular concentration, stimulating basolateral Cl− transport through ClC-Kb. A decrease in intracellular Cl− levels releases the inhibition of WNK kinases, enabling their autophosphorylation and thus stimulating WNK-SPAK/OSR1-NCC pathway. Cortisol (CORT, red) may exert the same effect as aldosterone, likely through the interaction with the glucocorticoid receptor (GR). Angiotensin II (ANGII, purple) binds to the angiotensin II type 1 receptor (AT1R), activating protein kinase C (PKC), which catalyzes both WNK and KLHL3 phosphorylation. Angiotensin II activates the NCC via AngII receptor type 1 (AT1R), stimulating the WNK4-SPAK kinase cascade and the phosphorylation of KLHL. Angiotensin II can also induce aldosterone and ENaC-mediated hypokalemia, thereby triggering potassium sensing through Kir4.1/Kir5.1 K+ channels. Insulin (INS, green) activates the phosphoinositide 3-kinase (PI3K) pathway, leading to the activation of protein kinase B (AKT). AKT stimulates NCC activity through the phosphorylation of both WNK kinases and KLHL3. Figure created in BioRender.com [6]
Paper: Sodium Chloride Cotransporter in Hypertension. Annalisa Castagna, et al. Biomedicines. 2024 Nov;12(11). PMC11591633, F4
Pathway figure: Physiological stimuli that modulate NCC activity
